# Butirosin sulfate (USAN)
KEGG drug D03192

[Properties]
  Formula: C21H41N5O12. 2H2SO4. 2H2O
  Exact mass: 787.2311
  Mol weight: 787.77

[Efficacy]
  Antibacterial

[Cross-references]
  CAS: 51022-98-1
  PubChem: 17397346
  NIKKAJI: J2.200.414J
